Chang2011_MetabolicNetworkReconstruction_ChlamydomonasReinhardtii (BioModels MODEL1106200000): Pentose phosphate pathway
Organism: Chlamydomonas reinhardtii
18 reactions and 16 genes.

- ATP + Deoxyribose -> 2-Deoxy-D-ribose 5-phosphate + ADP + H+ in the cytosol. ribokinase (deoxyribose) (EC 2.7.1.15), encoded by CRv4_Au5.s10.g143.t1.
- alpha-D-glucose 6 phosphate + NADP+ -> 6-phospho-D-glucono-1,5-lactone + H+ + NADPH in the cytosol. glucose-6-phosphate-1-dehydrogenase (g6p-A) (EC 1.1.1.49), encoded by CRv4_Au5.s17.g7556.t1.
- alpha-D-glucose 6 phosphate + NADP+ -> 6-phospho-D-glucono-1,5-lactone + H+ + NADPH in the chloroplast. glucose 6-phosphate dehydrogenase (g6p-A) (EC 1.1.1.49), encoded by CRv4_Au5.s8.g15026.t1.
- 6-phospho-D-glucono-1,5-lactone + H2O -> 6-Phospho-D-gluconate + H+ in the chloroplast. 6-phosphogluconolactonase (EC 3.1.1.31), encoded by CRv4_Au5.s1.g1656.t1.
- 6-Phospho-D-gluconate + NADP+ -> CO2 + NADPH + D-Ribulose 5-phosphate in the chloroplast. 6-phosphogluconate dehydrogenase (EC 1.1.1.351, 1.1.1.44), encoded by CRv4_Au5.s12.g3600.t1.
- D-Ribulose 5-phosphate <-> D-Xylulose 5-phosphate in the chloroplast. D-Ribulose-5-Phosphate 3-Epimerase (EC 5.1.3.1), encoded by CRv4_Au5.s12.g3309.t1.
- alpha-D-Ribose 5-phosphate + D-Xylulose 5-phosphate <-> D-glyceraldehyde 3-phosphate + Sedoheptulose 7-phosphate in the chloroplast. transketolase 1 (EC 2.2.1.1), encoded by CRv4_Au5.s2.g8409.t1.
- D-glyceraldehyde 3-phosphate + Sedoheptulose 7-phosphate <-> D-Erythrose 4-phosphate + beta-D-Fructose 6-phosphate in the chloroplast. transaldolase (EC 2.2.1.2), encoded by CRv4_Au5.s1.g1622.t1.
- D-Erythrose 4-phosphate + D-Xylulose 5-phosphate <-> beta-D-Fructose 6-phosphate + D-glyceraldehyde 3-phosphate in the chloroplast. transketolase 2 (EC 2.2.1.1), encoded by CRv4_Au5.s2.g8409.t1.
- alpha-D-Ribose 5-phosphate <-> D-Ribulose 5-phosphate in the chloroplast. ribose-5-phosphate isomerase (EC 5.3.1.6), encoded by CRv4_Au5.s3.g10896.t1.
- beta-D-glucose 6-phosphate + NADP+ -> 6-phospho-D-glucono-1,5-lactone + H+ + NADPH in the cytosol. glucose-6-phosphate-1-dehydrogenase (g6p-B) (EC 1.1.1.363, 1.1.1.49), encoded by CRv4_Au5.s17.g7556.t1.
- beta-D-glucose 6-phosphate + NADP+ -> 6-phospho-D-glucono-1,5-lactone + H+ + NADPH in the chloroplast. glucose 6-phosphate dehydrogenase (g6p-B) (EC 1.1.1.363, 1.1.1.49), encoded by CRv4_Au5.s8.g15026.t1.
- ATP + D-Gluconate -> 6-Phospho-D-gluconate + ADP + H+ in the chloroplast. Gluconokinase (EC 2.7.1.12), encoded by CRv4_JGI3.117996.t1.
- 6-Phospho-D-gluconate + NADP+ -> CO2 + NADPH + D-Ribulose 5-phosphate in the cytosol. phosphogluconate dehydrogenase, encoded by CRv4_Au5.s12.g3600.t2.
- alpha-D-Ribose 1-phosphate <-> alpha-D-Ribose 5-phosphate in the cytosol. phosphopentomutase (EC 5.4.2, 5.4.2.2, 5.4.2.7), encoded by CRv4_Au5.s1.g1224.t1 or CRv4_Au5.s13.g5035.t2.
- alpha-D-Ribose 1-phosphate <-> alpha-D-Ribose 5-phosphate in the chloroplast. Phosphopentosemutase (EC 5.4.2, 5.4.2.2, 5.4.2.7), encoded by CRv4_Au5.s13.g5035.t1.
- ATP + alpha-D-Ribose 5-phosphate <-> AMP + H+ + 5-Phospho-alpha-D-ribose 1-diphosphate in the chloroplast. Ribose-phosphate diphosphokinase, chloroplast (EC 2.7.6.1), encoded by CRv4_Au5.s8.g15040.t1 or CRv4_Au5.s9.g15363.t1.
- ATP + D-Ribose -> ADP + H+ + alpha-D-Ribose 5-phosphate in the cytosol. Ribokinase (ribose) (EC 2.7.1.15), encoded by CRv4_Au5.s10.g143.t1.